mdga2a (ZFIN:ZDB-GENE-030616-360)
GO-CAM causal activity model. Organism: Danio rerio.

Annotated activities:
- mdga2a acts causally upstream of or within facial nerve formation [mutant phenotype: PMID 25572423]
- mdga2a acts causally upstream of or within trigeminal motor nucleus development [mutant phenotype: PMID 25572423]
- mdga2a acts causally upstream of or within regulation of motor neuron migration [mutant phenotype: PMID 25572423]